eticlopride
organism not stated, Comparative Toxicogenomics Database, MeSH C045989

Eticlopride results in decreased activity of protein:
- DRD2 (PMID 19996296)

Interactions in context:
- eticlopride binds to and results in decreased activity of DRD2 protein (PMID 14498848, 16023708, 16163523)
